Link Between Dietary Timing and Exercise Performance Through Adipocyte AMPKA2 Signaling
The Link Between Dietary Timing and Exercise Performance Through Adipocyte AMPKα2 Signaling. Sohyun Kim, et al. Int J Mol Sci. 2025 Jul;26(13). PMC12249651, F2

(A). Systemic regulation of muscle clock genes by adipocyte AMPKα2 signaling. Activation of adipocyte AMPKα2 by upstream signals (e.g., exercise, hormones, nutrient deprivation) enhances fatty acid oxidation and suppresses lipogenesis, leading to altered secretion of metabolites such as lactate and succinate. These circulating metabolites act on skeletal muscle, modulating clock gene expression (e.g., Bmal1, Per2, Cry1) and shifting metabolic rhythms, contraction efficiency, and energy production timing. This pathway illustrates the role of adipocyte-derived time-sensitive metabolic signals in synchronizing muscle circadian functions, particularly under day-restricted feeding conditions. (B). Intracellular mechanisms linking circulating metabolites to clock gene activation in skeletal muscle. Schematic illustration shows how day-restricted feeding (DRF) activates adipocyte AMPKα2, leading to the secretion of metabolic intermediates that regulate muscle clock genes. Cytoplasm: Circulating lactate enters muscle cells via MCT1 transporter and is converted to acetyl-CoA. Succinate binds to SUCNR1 receptor, activating a signaling cascade that phosphorylates CREB. Acyl-CoA species are transported into cells via multiple transporters, altering cellular acetyl-CoA availability. Nucleus: At the Bmal1 promoter, CLOCK/BMAL1 complex utilizes acetyl-CoA (primarily from lactate) and short-chain acyl-CoA to enhance histone acetylation and transcriptional activity, with CREB-P providing additional support. At the Per2 promoter, CLOCK/BMAL1 and CREB-P (primarily from succinate signaling) synergistically enhance transcription, supported by short-chain acyl-CoA availability. This metabolite-mediated inter-tissue communication ensures coordinated circadian gene expression between adipose tissue and skeletal muscle. Abbreviations: ↑, increased; ↓, decreased; →, signaling direction or effect (multiple arrows indicate greater magnitude of effect)

Automatic matches of the figure's words to Homo sapiens gene names (unchecked): CLOCK, BMAL1, PER2, CRY1, SUCNR1
